N-Methyl-3,4-methylenedioxyamphetamine
organism not stated, Comparative Toxicogenomics Database, MeSH D018817

N-Methyl-3,4-methylenedioxyamphetamine results in decreased expression of protein:
- SLC6A4 (PMID 26610922)

Interactions in context:
- CYP1A2 affects the metabolism of N-Methyl-3,4-methylenedioxyamphetamine (PMID 21871945)
- CYP2B6 affects the metabolism of N-Methyl-3,4-methylenedioxyamphetamine (PMID 21871945)
- CYP2C19 affects the metabolism of N-Methyl-3,4-methylenedioxyamphetamine (PMID 21871945)
- CYP2D6 affects the metabolism of N-Methyl-3,4-methylenedioxyamphetamine (PMID 21871945)
- CYP3A4 affects the metabolism of N-Methyl-3,4-methylenedioxyamphetamine (PMID 21871945)
- N-Methyl-3,4-methylenedioxyamphetamine binds to and results in increased activity of HTR2B protein (PMID 17202450)
- 3-methyladenine inhibits the reaction [N-Methyl-3,4-methylenedioxyamphetamine results in decreased expression of SLC6A4 protein] (PMID 26610922)

Effects on cell and tissue processes:
- Fluoxetine inhibits the reaction [N-Methyl-3,4-methylenedioxyamphetamine affects regulation of heart rate] (PMID 27079619)
- N-Methyl-3,4-methylenedioxyamphetamine affects regulation of heart rate (PMID 27079619)
